A drug

Properties
- Formula: C20H28O2
- Exact mass: 300.2089
- Mol weight: 300.43

Efficacy
- Analgesic, Anti-inflammatory

Targets
- PTGS1 (COX1)
- PTGS2 (COX2)
- ALOX5

Pathways of the targets
- Arachidonic acid metabolism (hsa00590)
- TNF signaling pathway (hsa04668)

Name of this drug: Tebufelone (USAN/INN)
KEGG drug D06017

Classification
- Target-based classification of drugs > Enzymes > Oxidoreductases (EC1) > Dioxygenases > ALOX5
- Target-based classification of drugs > Enzymes > Oxidoreductases (EC1) > Prostaglandin synthase > PTGS1 (COX1)
- Target-based classification of drugs > Enzymes > Oxidoreductases (EC1) > Prostaglandin synthase > PTGS2 (COX2)

Cross-references
- CAS: 112018-00-5
- PubChem: 47207675
- LigandBox: D06017
- J-GLOBAL: J324.823B
